KEGG pathway: Geraniol degradation

22 reactions in ModelSEED biochemistry, ordered through shared intermediates.

1. rxn02496 | 3-(4-methylpent-3-en-1-yl)-pent-2-enedioyl-CoA hydro-lyase | 3-Hydroxy-3-(4-methylpent-3-en-1-yl)glutaryl-CoA <=> H2O + Isohexenyl-glutaconyl-CoA | EC 4.2.1.57; dG'0 1.6 +/- 0.5 kcal/mol (eQuilibrator)
2. rxn02497 | Geranoyl-CoA:carbon-dioxide ligase (ADP-forming) | ATP + H2CO3 + Geranoyl-CoA <=> ADP + Phosphate + H+ + Isohexenyl-glutaconyl-CoA | EC 6.4.1.5; dG'0 -3.0 +/- 0.4 kcal/mol (eQuilibrator)
3. rxn02557 | geraniol:NADP+ oxidoreductase | NADP + Geraniol <=> NADPH + H+ + Geranial | EC 1.1.1.183; dG'0 6.9 +/- 0.3 kcal/mol (eQuilibrator)
4. rxn07875 | R08086 | H2O + NAD + Geranial => NADH + 2 H+ + Geranic acid | EC 1.2.1.-, 1.2.1.86; dG'0 -8.6 +/- 0.4 kcal/mol (eQuilibrator)
5. rxn07872 | R08083 | NADP + Nerol <=> NADPH + H+ + Neral | EC 1.1.1.183; dG'0 6.9 +/- 0.3 kcal/mol (eQuilibrator)
6. rxn07888 | R08099 | Neral <=> Geranial | dG'0 0.0 +/- 0.0 kcal/mol (eQuilibrator)
7. rxn07873 | R08084 | NADP + beta-Citronellol <=> NADPH + H+ + (R)-(+)-Citronellal | EC 1.1.1.183, 1.1.1.71; dG'0 6.9 +/- 0.3 kcal/mol (eQuilibrator)
8. rxn07876 | R08087 | H2O + NAD + (R)-(+)-Citronellal => NADH + 2 H+ + Citronellate | EC 1.2.1.-; dG'0 -8.6 +/- 0.4 kcal/mol (eQuilibrator)
9. rxn07877 | citronellyl-CoA ligase | ATP + CoA + Citronellate <=> PPi + AMP + Citronellyl-CoA | EC 6.2.1.-; dG'0 -2.8 +/- 0.4 kcal/mol (eQuilibrator)
10. rxn07878 | R08089 | A + Citronellyl-CoA <=> Geranoyl-CoA + AH2 | EC 1.3.99.-
11. rxn07887 | R08098 | trans-Geranyl-CoA <=> Geranoyl-CoA | EC 5.2.1.-; dG'0 0.0 +/- 0.0 kcal/mol (eQuilibrator)
12. rxn07874 | R08085 | NADP + (-)-Citronellol <=> NADPH + H+ + (S)-(-)-Citronellal | EC 1.1.1.183, 1.1.1.71; dG'0 6.9 +/- 0.3 kcal/mol (eQuilibrator)
13. rxn07885 | R08096 | H2O + NAD + (S)-(-)-Citronellal => NADH + 2 H+ + Citronellate | EC 1.2.1.-; dG'0 -8.6 +/- 0.4 kcal/mol (eQuilibrator)
14. rxn07879 | 3-hydroxy-3-(4-methylpent-3-en-1-yl)glutaryl-CoA acetate-lyase (7-methyl-3-oxooct-6-enoyl-CoA-forming) | 3-Hydroxy-3-(4-methylpent-3-en-1-yl)glutaryl-CoA <=> Acetate + 7-Methyl-3-oxo-6-octenoyl-CoA | EC 4.1.3.26, 4.1.3.4; dG'0 2.1 +/- 0.4 kcal/mol (eQuilibrator)
15. rxn07880 | 7-methyl-3-oxo-6-octenoyl-CoA:acetyl-CoA C-acyltransferase | CoA + 7-Methyl-3-oxo-6-octenoyl-CoA <=> Acetyl-CoA + 5-Methylhex-4-enoyl-CoA | EC 2.3.1.-, 2.3.1.16; dG'0 -7.4 +/- 0.4 kcal/mol (eQuilibrator)
16. rxn07884 | 3-methylcrotonyl-CoA:acetyl-CoA C-acyltransferase | CoA + 5-Methyl-3-oxo-4-hexenoyl-CoA <=> Acetyl-CoA + Dimethylacryloyl-CoA | EC 2.3.1.-, 2.3.1.16; dG'0 -7.4 +/- 0.4 kcal/mol (eQuilibrator)
17. rxn07881 | R08092 | FADH2 + (2E)-5-Methylhexa-2,4-dienoyl-CoA => FAD + 5-Methylhex-4-enoyl-CoA | EC 1.3.99.-
18. rxn07882 | 3-hydroxy-5-methylhex-4-enoyl-CoA hydro-lyase | H2O + (2E)-5-Methylhexa-2,4-dienoyl-CoA <=> 3-Hydroxy-5-methylhex-4-enoyl-CoA | EC 4.2.1.-, 4.2.1.17; dG'0 -0.6 +/- 0.4 kcal/mol (eQuilibrator)
19. rxn07883 | 3-hydroxy-5-methylhex-4-enoyl-CoA:NAD+ oxidoreductase | NAD + 3-Hydroxy-5-methylhex-4-enoyl-CoA <=> NADH + H+ + 5-Methyl-3-oxo-4-hexenoyl-CoA | EC 1.1.1.35; dG'0 6.4 +/- 0.3 kcal/mol (eQuilibrator)
20. rxn07886 | R08097 | H2O + trans-Geranyl-CoA => CoA + H+ + Geranic acid | EC 2.8.3.-; dG'0 -7.0 +/- 0.4 kcal/mol (eQuilibrator)
21. rxn35926 | alcohol dehydrogenase [NAD(P)+] | NAD + beta-Citronellol <=> NADH + H+ + (R)-(+)-Citronellal | EC 1.1.1.71; dG'0 6.9 +/- 0.3 kcal/mol (eQuilibrator)
22. rxn36169 | alcohol dehydrogenase [NAD(P)+] | NAD + (-)-Citronellol <=> NADH + H+ + (S)-(-)-Citronellal | EC 1.1.1.71; dG'0 6.9 +/- 0.3 kcal/mol (eQuilibrator)